B3GALT2 (Homo sapiens): relations recorded in KEGG
These relations were computed from reaction records, so a cited paper may support only one of the underlying steps.

B3GALT2 catalyses a step that follows the step catalysed by PLOD3.
B3GALT2 catalyses a step that precedes the step catalysed by AK3; B3GLCT; ENTPD3; ENTPD5; EXTL3; GBGT1; GCNT3; GCNT4; GXYLT1; LFNG; MGAT5B; OGT; PLOD3; PNPT1; POGLUT1; POMGNT1.